Curated chemical-gene interactions, Comparative Toxicogenomics Database
Organism: Homo sapiens

Interactions in context:
- UGT1A10 protein results in increased glucuronidation of the compound (PMID 15117964)
- UGT1A3 protein results in increased glucuronidation of the compound (PMID 15117964)
- UGT1A7 protein results in increased glucuronidation of the compound (PMID 15117964)
- UGT1A8 protein results in increased glucuronidation of the compound (PMID 15117964)

Compound: 2-vanillin (MeSH C060843)
